EC 3.5.1.99: fatty acid amide hydrolase (BRENDA) (part 4 of 7)
Reaction: anandamide + H2O = arachidonic acid + ethanolamine

Roughley, S.D.; Browne, H.; Macias, A.T.; Benwell, K.; Brooks, T.; D'Alessandro, J.; Daniels, Z.; Dugdale, S.; Francis, G.; Gibbons, B.; Hart, T.; Haymes, T.; Kennett, G.; Lightowler, S.; Matassova, N.; Mansell, H.; Merrett, A.; Misra, A.; Padfield, A.; Parsons, R.; Pratt, R.; Robertson, A.; Simmonite, H.; Tan, K.; Walls, S.B.; Wong, M. Fatty acid amide hydrolase inhibitors. 3: tetra-substituted azetidine ureas with in vivo activity (2012), Bioorg. Med. Chem. Lett., 22, 901-906.
Organisms: Homo sapiens, Rattus norvegicus
IC50: 0.00148 mM for [3-[(4-chlorophenyl)(2-chloropyridin-3-yl)methoxy]azetidin-1-yl][4-(hydroxymethyl)piperidin-1-yl]methanone (pH and temperature not specified in the publication) [Rattus norvegicus]; 0.00209 mM for N-benzyl-3-[(4-chlorophenyl)(2-chloropyridin-3-yl)methoxy]-N-methylazetidine-1-carboxamide (pH and temperature not specified in the publication) [Homo sapiens]; 0.00225 mM for [3-[(4-chlorophenyl)(2-chloropyridin-3-yl)methoxy]azetidin-1-yl](4-fluoropiperidin-1-yl)methanone (pH and temperature not specified in the publication) [Homo sapiens]; 0.00248 mM for [3-[(4-chlorophenyl)(2-chloropyridin-3-yl)methoxy]azetidin-1-yl](morpholin-4-yl)methanone (pH and temperature not specified in the publication) [Rattus norvegicus]; 0.00263 mM for azetidin-1-yl[3-[(4-chlorophenyl)(2-chloropyridin-3-yl)methoxy]azetidin-1-yl]methanone (pH and temperature not specified in the publication) [Rattus norvegicus]; 0.00288 mM for [3-[(4-chlorophenyl)(2-chloropyridin-3-yl)methoxy]azetidin-1-yl](4-hydroxypiperidin-1-yl)methanone (pH and temperature not specified in the publication) [Rattus norvegicus]; 0.00312 mM for [3-[(4-chlorophenyl)(2-chloropyridin-3-yl)methoxy]azetidin-1-yl](pyrrolidin-1-yl)methanone (pH and temperature not specified in the publication) [Rattus norvegicus]; 0.00332 mM for [3-[1,3-benzodioxol-5-yl(2-chloropyridin-3-yl)methoxy]azetidin-1-yl](piperidin-1-yl)methanone (pH and temperature not specified in the publication) [Homo sapiens]; 0.00364 mM for [3-[phenyl(pyridin-3-yl)methoxy]azetidin-1-yl](piperidin-1-yl)methanone (pH and temperature not specified in the publication) [Rattus norvegicus]; 0.00399 mM for [3-[(4-chlorophenyl)(2-chloropyridin-3-yl)methoxy]azetidin-1-yl](1,3-dihydro-2H-isoindol-2-yl)methanone (pH and temperature not specified in the publication) [Rattus norvegicus]; 0.00453 mM for N-benzyl-3-[(S)-(4-chlorophenyl)(2-chloropyridin-3-yl)methoxy]-N-methylazetidine-1-carboxamide (pH and temperature not specified in the publication) [Rattus norvegicus]; 0.00458 mM for [3-[(4-chlorophenyl)(2-chloropyridin-3-yl)methoxy]azetidin-1-yl](4-methylpiperazin-1-yl)methanone (pH and temperature not specified in the publication) [Rattus norvegicus]; 0.00501 mM for [3-[(3-chlorophenyl)(2-chloropyridin-3-yl)methoxy]azetidin-1-yl](piperidin-1-yl)methanone (pH and temperature not specified in the publication) [Homo sapiens]; 0.00503 mM for 1-[3-[(4'-chlorobiphenyl-4-yl)oxy]-2-oxopropyl]-1H-indole-5-carboxylic acid (pH and temperature not specified in the publication) [Homo sapiens]; 0.00504 mM for [3-[(4-chlorophenyl)(2-chloropyridin-3-yl)methoxy]azetidin-1-yl](2-methylpiperidin-1-yl)methanone (pH and temperature not specified in the publication) [Homo sapiens]; 0.0051 mM for [3-[(4-chlorophenyl)(2-chloropyridin-3-yl)methoxy]azetidin-1-yl](4,4-difluoropiperidin-1-yl)methanone (pH and temperature not specified in the publication) [Homo sapiens]; 0.00524 mM for [3-[(4-chlorophenyl)(2-chloropyridin-3-yl)methoxy]azetidin-1-yl](3-hydroxypiperidin-1-yl)methanone (pH and temperature not specified in the publication) [Rattus norvegicus]; 0.00531 mM for 3-[(4-chlorophenyl)(2-chloropyridin-3-yl)methoxy]-N,N-diethylazetidine-1-carboxamide (pH and temperature not specified in the publication) [Rattus norvegicus]; 0.00541 mM for N,N-dibenzyl-3-[(4-chlorophenyl)(2-chloropyridin-3-yl)methoxy]azetidine-1-carboxamide (pH and temperature not specified in the publication) [Rattus norvegicus]; 0.00542 mM for [3-[(2-chloropyridin-3-yl)methoxy]azetidin-1-yl](piperidin-1-yl)methanone (pH and temperature not specified in the publication) [Rattus norvegicus]; 0.00654 mM for 3-[(4-chlorophenyl)(2-chloropyridin-3-yl)methoxy]-N-methyl-N-(2-phenylethyl)azetidine-1-carboxamide (pH and temperature not specified in the publication) [Homo sapiens]; 0.00669 mM for [3-[(2-chloropyridin-3-yl)(3,4-dichlorophenyl)methoxy]azetidin-1-yl](piperidin-1-yl)methanone (pH and temperature not specified in the publication) [Homo sapiens]; 0.00682 mM for [3-[(4-chlorophenyl)(2-chloropyridin-3-yl)methoxy]azetidin-1-yl](3,4-dihydroisoquinolin-2(1H)-yl)methanone (pH and temperature not specified in the publication) [Homo sapiens]
IC50: 0.00717 mM for [3-[(2-chloropyridin-3-yl)(3-methoxyphenyl)methoxy]azetidin-1-yl](piperidin-1-yl)methanone (pH and temperature not specified in the publication) [Homo sapiens]; 0.00739 mM for [3-[(2-chloropyridin-3-yl)(phenyl)methoxy]azetidin-1-yl](piperidin-1-yl)methanone (pH and temperature not specified in the publication) [Homo sapiens]; 0.00809 mM for [3-[phenyl(pyridin-3-yl)methoxy]azetidin-1-yl](piperidin-1-yl)methanone (pH and temperature not specified in the publication) [Homo sapiens]; 0.0096 mM for [3-[(4-chlorophenyl)(2-methylphenyl)methoxy]azetidin-1-yl](piperidin-1-yl)methanone (pH and temperature not specified in the publication) [Homo sapiens]; 0.0111 mM for azepan-1-yl[3-[(4-chlorophenyl)(2-chloropyridin-3-yl)methoxy]azetidin-1-yl]methanone (pH and temperature not specified in the publication) [Homo sapiens]; 0.0115 mM for N-benzyl-3-[(4-chlorophenyl)(2-chloropyridin-3-yl)methoxy]azetidine-1-carboxamide (pH and temperature not specified in the publication) [Rattus norvegicus]; 0.0164 mM for [3-[(4-chlorophenyl)(2-chloropyridin-3-yl)methoxy]azetidin-1-yl](3-methylpiperidin-1-yl)methanone (pH and temperature not specified in the publication) [Homo sapiens]; 0.0174 mM for [3-[(4-chlorophenyl)(2-chloropyridin-3-yl)methoxy]azetidin-1-yl][4-(hydroxymethyl)piperidin-1-yl]methanone (pH and temperature not specified in the publication) [Homo sapiens]; 0.0184 mM for [3-[(2-chloropyridin-3-yl)(2-methylphenyl)methoxy]azetidin-1-yl](piperidin-1-yl)methanone (pH and temperature not specified in the publication) [Rattus norvegicus]; 0.0247 mM for [3-[(4-chlorophenyl)(2-chloropyridin-3-yl)methoxy]azetidin-1-yl](1,3-dihydro-2H-isoindol-2-yl)methanone (pH and temperature not specified in the publication) [Homo sapiens]; 0.0279 mM for [3-[(4-chlorophenyl)(2-chloropyridin-3-yl)methoxy]azetidin-1-yl](morpholin-4-yl)methanone (pH and temperature not specified in the publication) [Homo sapiens]; 0.0286 mM for [3-[(4-chlorophenyl)(2-chloropyridin-3-yl)methoxy]azetidin-1-yl](4-methylpiperazin-1-yl)methanone (pH and temperature not specified in the publication) [Homo sapiens]; 0.0297 mM for 3-[(4-chlorophenyl)(2-chloropyridin-3-yl)methoxy]-N-ethyl-N-(2-hydroxyethyl)azetidine-1-carboxamide (pH and temperature not specified in the publication) [Rattus norvegicus]; 0.0366 mM for [3-[(2-chloropyridin-3-yl)methoxy]azetidin-1-yl](piperidin-1-yl)methanone (pH and temperature not specified in the publication) [Homo sapiens]; 0.037 mM for [3-[(4-chlorophenyl)(2-chloropyridin-3-yl)methoxy]azetidin-1-yl](4-hydroxypiperidin-1-yl)methanone (pH and temperature not specified in the publication) [Homo sapiens]; 0.0408 mM for N-benzyl-3-[(S)-(4-chlorophenyl)(2-chloropyridin-3-yl)methoxy]-N-methylazetidine-1-carboxamide (pH and temperature not specified in the publication) [Homo sapiens]; 0.042 mM for [3-[(S)-(4-chlorophenyl)(2-chloropyridin-3-yl)methoxy]azetidin-1-yl](piperidin-1-yl)methanone (pH and temperature not specified in the publication) [Rattus norvegicus]; 0.0624 mM for 3-[(4-chlorophenyl)(2-chloropyridin-3-yl)methoxy]-N,N-diethylazetidine-1-carboxamide (pH and temperature not specified in the publication) [Homo sapiens]; 0.0705 mM for [3-[(4-chlorophenyl)(2-chloropyridin-3-yl)methoxy]azetidin-1-yl](pyrrolidin-1-yl)methanone (pH and temperature not specified in the publication) [Homo sapiens]; 0.0829 mM for [3-[phenyl(pyridin-3-yl)methoxy]azetidin-1-yl](piperidin-1-yl)methanone (pH and temperature not specified in the publication) [Homo sapiens]; 0.0988 mM for azetidin-1-yl[3-[(4-chlorophenyl)(2-chloropyridin-3-yl)methoxy]azetidin-1-yl]methanone (pH and temperature not specified in the publication) [Homo sapiens]; 0.124 mM for [3-[(4-chlorophenyl)(2-chloropyridin-3-yl)methoxy]azetidin-1-yl](3-hydroxypyrrolidin-1-yl)methanone (pH and temperature not specified in the publication) [Rattus norvegicus]; 0.132 mM for [3-[(2-chlorophenyl)(4-chlorophenyl)methoxy]azetidin-1-yl](piperidin-1-yl)methanone (above, pH and temperature not specified in the publication) [Homo sapiens]
IC50: 0.135 mM for [3-[(4-chlorophenyl)(2-chloropyridin-3-yl)methoxy]azetidin-1-yl](3-hydroxypiperidin-1-yl)methanone (pH and temperature not specified in the publication) [Homo sapiens]; 0.14 mM for 3-[(4-chlorophenyl)(2-chloropyridin-3-yl)methoxy]-N-methyl-N-phenylazetidine-1-carboxamide (pH and temperature not specified in the publication) [Rattus norvegicus]; 0.193 mM for 3-[(4-chlorophenyl)(2-chloropyridin-3-yl)methoxy]-N-methyl-N-phenylazetidine-1-carboxamide (pH and temperature not specified in the publication) [Homo sapiens]; 0.206 mM for [3-[(2-chloropyridin-3-yl)(2-methylphenyl)methoxy]azetidin-1-yl](piperidin-1-yl)methanone (pH and temperature not specified in the publication) [Homo sapiens]; 0.242 mM for N-benzyl-3-[(4-chlorophenyl)(2-chloropyridin-3-yl)methoxy]-N-methylazetidine-1-carboxamide (pH and temperature not specified in the publication) [Rattus norvegicus]; 0.5 mM for [3-[(6-chloropyridin-3-yl)(2-methylphenyl)methoxy]azetidin-1-yl](piperidin-1-yl)methanone (above, pH and temperature not specified in the publication) [Homo sapiens, Rattus norvegicus]; 0.5 mM for [3-[(2-chlorophenyl)(4-chlorophenyl)methoxy]azetidin-1-yl](piperidin-1-yl)methanone (above, pH and temperature not specified in the publication) [Rattus norvegicus]; 0.5 mM for N-benzyl-3-[(4-chlorophenyl)(2-chloropyridin-3-yl)methoxy]-N-[2-(dimethylamino)ethyl]azetidine-1-carboxamide (above, pH and temperature not specified in the publication) [Homo sapiens, Rattus norvegicus]; 0.5 mM for [3-[(S)-(4-chlorophenyl)(2-chloropyridin-3-yl)methoxy]azetidin-1-yl](piperidin-1-yl)methanone (above, pH and temperature not specified in the publication) [Homo sapiens]; 0.5 mM for N-tert-butyl-3-[(4-chlorophenyl)(2-chloropyridin-3-yl)methoxy]azetidine-1-carboxamide (above, pH and temperature not specified in the publication) [Homo sapiens, Rattus norvegicus]; 0.5 mM for [3-[(4-chlorophenyl)(2-chloropyridin-3-yl)methoxy]azetidin-1-yl](3-hydroxypyrrolidin-1-yl)methanone (above, pH and temperature not specified in the publication) [Homo sapiens]; 0.5 mM for N-benzyl-3-[(4-chlorophenyl)(2-chloropyridin-3-yl)methoxy]-N-(2-hydroxyethyl)azetidine-1-carboxamide (above, pH and temperature not specified in the publication) [Homo sapiens, Rattus norvegicus]; 0.5 mM for N,N-dibenzyl-3-[(4-chlorophenyl)(2-chloropyridin-3-yl)methoxy]azetidine-1-carboxamide (above, pH and temperature not specified in the publication) [Homo sapiens]; 0.5 mM for 3-[(4-chlorophenyl)(2-chloropyridin-3-yl)methoxy]-N-ethyl-N-(2-hydroxyethyl)azetidine-1-carboxamide (above, pH and temperature not specified in the publication) [Homo sapiens]; 0.5 mM for N-benzyl-3-[(4-chlorophenyl)(2-chloropyridin-3-yl)methoxy]azetidine-1-carboxamide (above, pH and temperature not specified in the publication) [Homo sapiens]; 0.5 mM for [3-[(4-chlorophenyl)(2-chloropyridin-3-yl)methoxy]azetidin-1-yl](2-hydroxypiperidin-1-yl)methanone (above, pH and temperature not specified in the publication) [Homo sapiens, Rattus norvegicus]; 0.531 mM for [3-[(4-chlorophenyl)(2-chloropyridin-3-yl)methoxy]azetidin-1-yl](3,4-dihydroisoquinolin-2(1H)-yl)methanone (pH and temperature not specified in the publication) [Rattus norvegicus]; 0.887 mM for N-benzyl-3-[(R)-(4-chlorophenyl)(2-chloropyridin-3-yl)methoxy]-N-methylazetidine-1-carboxamide (pH and temperature not specified in the publication) [Homo sapiens]
Localisation: microsome [Homo sapiens, Rattus norvegicus]
Names used: FAAH [Homo sapiens, Rattus norvegicus]

Zahov, S.; Drews, A.; Hess, M.; Schulze Elfringhoff, A.; Lehr, M. 1-(3-biaryloxy-2-oxopropyl)indole-5-carboxylic acids and related compounds as dual inhibitors of human cytosolic phospholipase A2alpha and fatty acid amide hydrolase (2011), ChemMedChem, 6, 544-549.
Organisms: Homo sapiens, Rattus norvegicus
Substrates and products: N-(2-hydroxyethyl)-4-pyren-1-ylbutanamide + H2O -> 4-pyren-1-ylbutanoic acid + ? [Rattus norvegicus]
Inhibitors (-): (5E)-5-(4-methoxybenzylidene)-3-[1-[3-(4-octylphenoxy)-2-oxopropyl]-1H-indol-5-yl]-1,3-thiazolidine-2,4-dione [Rattus norvegicus]; 1-(2-oxo-3-[4-[4-(trifluoromethyl)phenoxy]phenoxy]propyl)-1H-indole-5-carboxylic acid (21% inhibition at 0.01 mM) [Rattus norvegicus]; 1-(2-oxo-3-[[4'-(propan-2-yl)biphenyl-4-yl]oxy]propyl)-1H-indole-5-carboxylic acid [Rattus norvegicus]; 1-(4-octylphenoxy)-3-[5-(1H-tetrazol-5-yl)-1H-indol-1-yl]propan-2-one [Rattus norvegicus]; 1-([1,3]oxazolo[4,5-b]pyridin-2-yl)-6-phenylhexan-1-one [Rattus norvegicus]; 1-[1-[3-(4-octylphenoxy)-2-oxopropyl]-1H-indol-5-yl]-1H-benzimidazole-7-carboxylic acid [Rattus norvegicus]; 1-[2-oxo-3-(4-phenoxyphenoxy)propyl]-1H-indole-5-carboxylic acid [Rattus norvegicus]; 1-[2-oxo-3-[4-(2-phenoxyethoxy)phenoxy]propyl]-1H-indole-5-carboxylic acid [Rattus norvegicus]; 1-[2-oxo-3-[4-(2-phenylpropan-2-yl)phenoxy]propyl]-1H-indole-5-carboxylic acid [Rattus norvegicus]; 1-[3-(4-benzylphenoxy)-2-oxopropyl]-1H-indole-5-carboxylic acid [Rattus norvegicus]; 1-[3-(4-octylphenoxy)-2-oxopropyl]-1H-indazole-5-carboxylic acid [Rattus norvegicus]; 1-[3-(4-octylphenoxy)-2-oxopropyl]-1H-indole-5-carboxamide [Rattus norvegicus]; 1-[3-(4-octylphenoxy)-2-oxopropyl]-1H-indole-5-carboxylic acid [Rattus norvegicus]; 1-[3-(4-octylphenoxy)-2-oxopropyl]-1H-indole-5-sulfonamide [Rattus norvegicus]; 1-[3-(4-octylphenoxy)-2-oxopropyl]indole-5-carboxylic acid [Homo sapiens]; 1-[3-(4-octylphenoxy)-2-oxopropyl]indole-5-carboxylic acid (structure-activity relationship, overview) [Rattus norvegicus]; 1-[3-(biphenyl-2-yloxy)-2-oxopropyl]-1H-indole-5-carboxylic acid [Rattus norvegicus]; 1-[3-(biphenyl-3-yloxy)-2-oxopropyl]-1H-indole-5-carboxylic acid [Rattus norvegicus]; 1-[3-(biphenyl-4-yloxy)-2-oxopropyl]-1H-indole-5-carboxylic acid [Rattus norvegicus]; 1-[3-[(3'-chlorobiphenyl-4-yl)oxy]-2-oxopropyl]-1H-indole-5-carboxylic acid [Rattus norvegicus]; 1-[3-[(3'-fluorobiphenyl-4-yl)oxy]-2-oxopropyl]-1H-indole-5-carboxylic acid [Rattus norvegicus]; 1-[3-[(3-chlorobiphenyl-4-yl)oxy]-2-oxopropyl]-1H-indole-5-carboxylic acid [Rattus norvegicus]; 1-[3-[(3-fluorobiphenyl-4-yl)oxy]-2-oxopropyl]-1H-indole-5-carboxylic acid [Rattus norvegicus]; 1-[3-[(3-methoxybiphenyl-4-yl)oxy]-2-oxopropyl]-1H-indole-5-carboxylic acid [Rattus norvegicus]; 1-[3-[(3-methylbiphenyl-4-yl)oxy]-2-oxopropyl]-1H-indole-5-carboxylic acid (39% inhibition at 0.01 mM) [Rattus norvegicus]; 1-[3-[(4'-chlorobiphenyl-4-yl)oxy]-2-oxopropyl]-1H-indole-5-carboxylic acid [Rattus norvegicus]; 1-[3-[(4'-fluorobiphenyl-4-yl)oxy]-2-oxopropyl]-1H-indole-5-carboxylic acid [Rattus norvegicus]; 1-[3-[(4'-methoxybiphenyl-4-yl)oxy]-2-oxopropyl]-1H-indole-5-carboxylic acid [Rattus norvegicus]; 1-[3-[(4'-methylbiphenyl-4-yl)oxy]-2-oxopropyl]-1H-indole-5-carboxylic acid [Rattus norvegicus]; 1-[3-[4-(4-fluorophenyl)phenoxy]-2-oxopropyl]indazole-5-carboxylic acid [Rattus norvegicus]; 1-[3-[4-(decyloxy)phenoxy]-2-oxopropyl]-1H-indole-5-carboxylic acid [Rattus norvegicus]; 1-[3-[4-(heptyloxy)phenoxy]-2-oxopropyl]-1H-indole-5-carboxylic acid [Rattus norvegicus]; 1-[3-[4-(hexyloxy)phenoxy]-2-oxopropyl]-1H-indole-5-carboxylic acid [Rattus norvegicus]; 1-[3-[4-(nonyloxy)phenoxy]-2-oxopropyl]-1H-indole-5-carboxylic acid [Rattus norvegicus]; 1-[3-[4-(octyloxy)phenoxy]-2-oxopropyl]-1H-indole-5-carboxylic acid [Rattus norvegicus]; 1-[5-(3-benzyl-1,2,4-oxadiazol-5-yl)-1H-indol-1-yl]-3-(4-octylphenoxy)propan-2-one [Rattus norvegicus]; 1-[5-(3-ethyl-1,2,4-oxadiazol-5-yl)-1H-indol-1-yl]-3-(4-octylphenoxy)propan-2-one [Rattus norvegicus]; 1-[5-(morpholin-4-ylcarbonyl)-1H-indol-1-yl]-3-(4-octylphenoxy)propan-2-one [Rattus norvegicus]; 3'-carbamoylbiphenyl-3-yl cyclohexylcarbamate [Rattus norvegicus]; 4-[3-[4-(decyloxy)phenoxy]-2-oxopropoxy]benzoic acid [Rattus norvegicus]; methyl (5Z,8Z,11Z,14Z)-icosa-5,8,11,14-tetraen-1-ylphosphonofluoridate [Rattus norvegicus]; 1-(3-biaryloxy-2-oxopropyl)indole-5-carboxylic acids and related compounds can act as dual inhibitors of human cytosolic phospholipase A2alpha, EC 3.1.1.4, and fatty acid amide hydrolase, overview. Substituents at the indole 3- and 5-positions and replacement of the indole scaffold of this compound by other heterocycles strongly influences the inhibitory potency against FAAH [Homo sapiens]
Inhibitors (-): 1-(3-biaryloxy-2-oxopropyl)indole-5-carboxylic acids and related compounds can act as dual inhibitors of cytosolic phospholipase A2alpha, EC 3.1.1.4, and fatty acid amide hydrolase, overview. Substituents at the indole 3- and 5-positions and replacement of the indole scaffold of this compound by other heterocycles strongly influences the inhibitory potency against FAAH. No inhibition by 1-[3-(biphenyl-2-yloxy)-2-oxopropyl]-1H-indole-5-carboxylic acid, N-methyl-1-[3-(4-octylphenoxy)-2-oxopropyl]-1H-indole-5-carboxamide, N,N-dimethyl-1-[3-(4-octylphenoxy)-2-oxopropyl]-1H-indole-5-carboxamide, 1-[5-(morpholin-4-ylcarbonyl)-1H-indol-1-yl]-3-(4-octylphenoxy)propan-2-one, (5E)-5-(4-methoxybenzylidene)-3-[1-[3-(4-octylphenoxy)-2-oxopropyl]-1H-indol-5-yl]-1,3-thiazolidine-2,4-dione, 1-[5-(3-benzyl-1,2,4-oxadiazol-5-yl)-1H-indol-1-yl]-3-(4-octylphenoxy)propan-2-one, 1-[5-(3-ethyl-1,2,4-oxadiazol-5-yl)-1H-indol-1-yl]-3-(4-octylphenoxy)propan-2-one, 1-[1-[3-(4-octylphenoxy)-2-oxopropyl]-1H-indol-5-yl]-1H-benzimidazole-7-carboxylic acid, and 1-(4-octylphenoxy)-3-[5-(1H-tetrazol-5-yl)-1H-indol-1-yl]propan-2-one at 0.01 mM [Rattus norvegicus]; N,N-dimethyl-1-[3-(4-octylphenoxy)-2-oxopropyl]-1H-indole-5-carboxamide [Rattus norvegicus]; N,N-dimethyl-1-[3-(4-octylphenoxy)-2-oxopropyl]-1H-indole-5-sulfonamide [Rattus norvegicus]; N-methyl-1-[3-(4-octylphenoxy)-2-oxopropyl]-1H-indole-5-carboxamide [Rattus norvegicus]; N-methyl-1-[3-(4-octylphenoxy)-2-oxopropyl]-1H-indole-5-sulfonamide [Rattus norvegicus]
IC50: 0.000006 mM for 1-([1,3]oxazolo[4,5-b]pyridin-2-yl)-6-phenylhexan-1-one (pH and temperature not specified in the publication) [Rattus norvegicus]; 0.000025 mM for methyl (5Z,8Z,11Z,14Z)-icosa-5,8,11,14-tetraen-1-ylphosphonofluoridate (pH and temperature not specified in the publication) [Rattus norvegicus]; 0.000053 mM for 4-[3-[4-(decyloxy)phenoxy]-2-oxopropoxy]benzoic acid (pH and temperature not specified in the publication) [Rattus norvegicus]; 0.00009 mM for 1-[3-[4-(4-fluorophenyl)phenoxy]-2-oxopropyl]indazole-5-carboxylic acid (pH and temperature not specified in the publication) [Rattus norvegicus]; 0.00016 mM for 1-[3-(4-octylphenoxy)-2-oxopropyl]-1H-indazole-5-carboxylic acid (pH and temperature not specified in the publication) [Rattus norvegicus]; 0.00022 mM for 3'-carbamoylbiphenyl-3-yl cyclohexylcarbamate (pH and temperature not specified in the publication) [Rattus norvegicus]; 0.00023 mM for 1-[3-[(3'-chlorobiphenyl-4-yl)oxy]-2-oxopropyl]-1H-indole-5-carboxylic acid (pH and temperature not specified in the publication) [Rattus norvegicus]; 0.00024 mM for 1-[3-[(4'-fluorobiphenyl-4-yl)oxy]-2-oxopropyl]-1H-indole-5-carboxylic acid (pH and temperature not specified in the publication) [Rattus norvegicus]; 0.00025 mM for 1-[3-[(3'-fluorobiphenyl-4-yl)oxy]-2-oxopropyl]-1H-indole-5-carboxylic acid (pH and temperature not specified in the publication) [Rattus norvegicus]; 0.00046 mM for 1-[3-(biphenyl-4-yloxy)-2-oxopropyl]-1H-indole-5-carboxylic acid (pH and temperature not specified in the publication) [Rattus norvegicus]; 0.00053 mM for 1-[3-[(4'-chlorobiphenyl-4-yl)oxy]-2-oxopropyl]-1H-indole-5-carboxylic acid (pH and temperature not specified in the publication) [Rattus norvegicus]; 0.00053 mM for 1-[3-[(4'-methoxybiphenyl-4-yl)oxy]-2-oxopropyl]-1H-indole-5-carboxylic acid (pH and temperature not specified in the publication) [Rattus norvegicus]; 0.00053 mM for N,N-dimethyl-1-[3-(4-octylphenoxy)-2-oxopropyl]-1H-indole-5-sulfonamide (pH and temperature not specified in the publication) [Rattus norvegicus]; 0.00058 mM for 1-[3-[(4'-methylbiphenyl-4-yl)oxy]-2-oxopropyl]-1H-indole-5-carboxylic acid (pH and temperature not specified in the publication) [Rattus norvegicus]; 0.00059 mM for 1-[3-[(3-fluorobiphenyl-4-yl)oxy]-2-oxopropyl]-1H-indole-5-carboxylic acid (pH and temperature not specified in the publication) [Rattus norvegicus]; 0.00075 mM for N-methyl-1-[3-(4-octylphenoxy)-2-oxopropyl]-1H-indole-5-sulfonamide (pH and temperature not specified in the publication) [Rattus norvegicus]; 0.0012 mM for 1-[2-oxo-3-(4-phenoxyphenoxy)propyl]-1H-indole-5-carboxylic acid (pH and temperature not specified in the publication) [Rattus norvegicus]; 0.0016 mM for 1-[3-(4-octylphenoxy)-2-oxopropyl]-1H-indole-5-sulfonamide (pH and temperature not specified in the publication) [Rattus norvegicus]; 0.0017 mM for 1-[2-oxo-3-[4-(2-phenoxyethoxy)phenoxy]propyl]-1H-indole-5-carboxylic acid (pH and temperature not specified in the publication) [Rattus norvegicus]; 0.0018 mM for 1-[3-[4-(nonyloxy)phenoxy]-2-oxopropyl]-1H-indole-5-carboxylic acid (pH and temperature not specified in the publication) [Rattus norvegicus]; 0.0019 mM for 1-[3-(4-benzylphenoxy)-2-oxopropyl]-1H-indole-5-carboxylic acid (pH and temperature not specified in the publication) [Rattus norvegicus]; 0.0022 mM for 1-[3-[4-(octyloxy)phenoxy]-2-oxopropyl]-1H-indole-5-carboxylic acid (pH and temperature not specified in the publication) [Rattus norvegicus]; 0.0023 mM for 1-[3-(4-octylphenoxy)-2-oxopropyl]-1H-indole-5-carboxylic acid (pH and temperature not specified in the publication) [Rattus norvegicus]; 0.0026 mM for 1-[3-[4-(decyloxy)phenoxy]-2-oxopropyl]-1H-indole-5-carboxylic acid (pH and temperature not specified in the publication) [Rattus norvegicus]; 0.0029 mM for 1-[2-oxo-3-[4-(2-phenylpropan-2-yl)phenoxy]propyl]-1H-indole-5-carboxylic acid (pH and temperature not specified in the publication) [Rattus norvegicus]; 0.0034 mM for 1-[3-(biphenyl-3-yloxy)-2-oxopropyl]-1H-indole-5-carboxylic acid (pH and temperature not specified in the publication) [Rattus norvegicus]
IC50: 0.0034 mM for 1-[3-[4-(heptyloxy)phenoxy]-2-oxopropyl]-1H-indole-5-carboxylic acid (pH and temperature not specified in the publication) [Rattus norvegicus]; 0.0035 mM for 1-[3-[4-(hexyloxy)phenoxy]-2-oxopropyl]-1H-indole-5-carboxylic acid (pH and temperature not specified in the publication) [Rattus norvegicus]; 0.005 mM for 1-[3-[(3-chlorobiphenyl-4-yl)oxy]-2-oxopropyl]-1H-indole-5-carboxylic acid (pH and temperature not specified in the publication) [Rattus norvegicus]; 0.0051 mM for 1-(2-oxo-3-[[4'-(propan-2-yl)biphenyl-4-yl]oxy]propyl)-1H-indole-5-carboxylic acid (pH and temperature not specified in the publication) [Rattus norvegicus]; 0.0064 mM for 1-[3-(4-octylphenoxy)-2-oxopropyl]-1H-indole-5-carboxamide (pH and temperature not specified in the publication) [Rattus norvegicus]; 0.0074 mM for 1-[3-[(3-methoxybiphenyl-4-yl)oxy]-2-oxopropyl]-1H-indole-5-carboxylic acid (pH and temperature not specified in the publication) [Rattus norvegicus]
Localisation: microsome [Homo sapiens, Rattus norvegicus]
Source tissue: brain [Rattus norvegicus]
Names used: FAAH [Homo sapiens, Rattus norvegicus]

Strittmatter, F.; Gandaglia, G.; Benigni, F.; Bettiga, A.; Rigatti, P.; Montorsi, F.; Gratzke, C.; Stief, C.; Colciago, G.; Hedlund, P. Expression of fatty acid amide hydrolase (FAAH) in human, mouse, and rat urinary bladder and effects of FAAH inhibition on bladder function in awake rats (2012), Eur. Urol., 61, 98-106.
Organisms: Homo sapiens, Mus musculus, Rattus norvegicus, Rattus norvegicus Sprague-Dawley
Protein: female [Rattus norvegicus, Rattus norvegicus Sprague-Dawley]
Natural substrates and products: anandamide + H2O -> arachidonic acid + ethanolamine (i.e. arachidonoyl ethanolamide) [Mus musculus, Homo sapiens, Rattus norvegicus, Rattus norvegicus Sprague-Dawley]
Inhibitors (-): oleoyl ethylamide (FAAH inhibitor) [Homo sapiens, Mus musculus, Rattus norvegicus]; palmitoyl ethanolamide (a non-CB1 non-CB2 cannabinoid-like compound) [Homo sapiens, Mus musculus, Rattus norvegicus]; URB597 (FAAH inhibitor) [Homo sapiens, Mus musculus, Rattus norvegicus]
Function: malfunction (effects of FAAH inhibition on bladder function during urodynamics in awake rats, overview) [Rattus norvegicus]; physiological function (endocannabinoid-degrading enzyme fatty acid amide hydrolase. FAAH substrates in the urinary bladder act via local CB2-mediated signals) [Mus musculus, Homo sapiens, Rattus norvegicus]
Source tissue: urinary bladder (full-wall bladder and mucosa, urothelium, no FAAH immunoreactivity in other structures of the bladder) [Mus musculus]; urinary bladder (mucosa, urothelium, no FAAH immunoreactivity in other structures of the bladder) [Homo sapiens, Rattus norvegicus]; urothelium [Homo sapiens, Rattus norvegicus]
Subunits: x * 63000, about, SDS-PAGE [Mus musculus, Homo sapiens, Rattus norvegicus]
Molecular weight: 63000 Da (x * 63000, about, SDS-PAGE) [Mus musculus, Homo sapiens, Rattus norvegicus]
Names used: FAAH [Mus musculus, Homo sapiens, Rattus norvegicus]

Mukhopadhyay, P.; Horvath, B.; Rajesh, M.; Matsumoto, S.; Saito, K.; Batkai, S.; Patel, V.; Tanchian, G.; Gao, R.Y.; Cravatt, B.F.; Hasko, G.; Pacher, P. Fatty acid amide hydrolase is a key regulator of endocannabinoid-induced myocardial tissue injury (2011), Free Radic. Biol. Med., 50, 179-195.
Organisms: Homo sapiens, Mus musculus, Mus musculus C57/BL6J
Function: malfunction (genetic deletion of FAAH is associated with enhanced acute doxorubicin-induced myocardial cell death and decreased survival, mechanism of the doxorubicin-induced myocardial cell death in FAAH+/+ and FAAH-/- mice, overview) [Mus musculus]; metabolism (fatty acid amide hydrolase is a key regulator of endocannabinoid-induced myocardial tissue injury) [Mus musculus, Homo sapiens]; anandamide induces enhanced cell death in human cardiomyocytes pretreated by FAAH inhibitor, and enhances sensitivity to reactive oxygen species generation in inflammatory cells of FAAH knockouts [Homo sapiens]; anandamide induces enhanced cell death in human cardiomyocytes pretreated by FAAH inhibitor, and enhances sensitivity to reactive oxygen species generation in inflammatory cells of FAAH knockouts, it triggers concentration-dependent respiratory burst (ROS generation) in neutrophil granulocytes isolated from FAAH+/+ mice [Mus musculus]; physiological function (fatty acid amide hydrolase is a key regulator of endocannabinoid-induced myocardial tissue injury) [Mus musculus, Homo sapiens]
Source tissue: cardiomyocyte (primary) [Homo sapiens]; myocardium [Mus musculus, Homo sapiens]
Variants: construction of FAAH-/- mice [Mus musculus]
Names used: FAAH [Mus musculus, Homo sapiens]

Teaster, N.D.; Keereetaweep, J.; Kilaru, A.; Wang, Y.S.; Tang, Y.; Tran, C.N.; Ayre, B.G.; Chapman, K.D.; Blancaflor, E.B. Overexpression of fatty acid amide hydrolase induces early flowering in Arabidopsis thaliana (2012), Front. Plant Sci., 3, 32.
Organisms: Arabidopsis thaliana
Protein: FAAH (Q7XJJ7)
Function: overexpression of fatty acid amide hydrolase induces early flowering in Arabidopsis thaliana. The FLOWERING LOCUST gene, which plays a major role in regulating flowering time, and one target MADS box transcription factor, SEPATALLA3 (SEP3), are elevated in AtFAAH overexpressors, that also show enhanced NAE hydrolase activity. The early flowering phenotype plants have lower endogenous N-acylethanolamines, NAE, levels in leaves compared to wild-type prior to flowering. The number of rosette leaves and rosette diameter is not affected by altered AtFAAH expression
Variants: construction of three independent lines OE2, OE7,and OE11 overexpressing AtFAAH, and of two AtFAAH T-DNA knockouts SALK_118043and SALK_095108. AtFAAH overexpressor plants flower several days earlier than wild-type plants, and AtFAAH knockouts under both non-inductive short day and inductive long day conditions
Cloning: transcriptional profiling of flowering-related genes in wild-type and FAAH overexpressing and knockout plants, overview
Names used: AtFAAH

Long, J.Z.; LaCava, M.; Jin, X.; Cravatt, B.F. An anatomical and temporal portrait of physiological substrates for fatty acid amide hydrolase (2011), J. Lipid Res., 52, 337-344.
Organisms: Mus musculus
Natural substrates and products: anandamide + H2O -> arachidonic acid + ethanolamine (i.e. arachidonoyl ethanolamide)
Inhibitors (-): PF-3845 (FAAH inhibitor, in vivo inhibition)
Function: malfunction (tissue-specific changes in N-acyl ethanolamine congeners and N-acyl taurines metabolism caused by FAAH disruption in central and peripheral tissues, overview); physiological function (fatty acid amide hydrolase is the principal enzyme responsible for anandamide hydrolysis in mammalian tissues and regulates amidated lipid transmitters, including the endocannabinoid anandamide and its N-acyl ethanolamine congeners and transient receptor potential channel agonists N-acyl taurines, in a tissue-specific manner, overview)
Localisation: membrane
Source tissue: brain; kidney; liver; lung; negligible activity in brown adipose tissue and heart; spleen; testis; white adipose tissue
Post-translational modification: glycoprotein (contains N-linked glycans)
pH optimum: 8 (assay at)
Temperature optimum: 37 °C (assay at)
Names used: FA amide hydrolase; FAAH

Mileni, M.; Kamtekar, S.; Wood, D.C.; Benson, T.E.; Cravatt, B.F.; Stevens, R.C. Crystal structure of fatty acid amide hydrolase bound to the carbamate inhibitor URB597: discovery of a deacylating water molecule and insight into enzyme inactivation (2010), J. Mol. Biol., 400, 743-754.
Organisms: Rattus norvegicus
Protein: Faah (P97612) (recombinant mutant L192F/F194Y/A377T/S435N/I491V/V495M, a humanized version of the rat FAAH)
Reaction and mechanism: anandamide + H2O = arachidonic acid + ethanolamine (structure-function relationship and catalytic mechanism, overview); oleamide + H2O = oleic acid + NH3 (structure-function relationship and catalytic mechanism, overview)
Natural substrates and products: anandamide + H2O -> arachidonic acid + ethanolamine (i.e. arachidonoyl ethanolamide); oleamide + H2O -> oleic acid + NH3 (i.e. cis-9-octadecenamide)
Inhibitors (-): PF-3845 (crystal structure analysis of enzyme-inhibitor complex. The inhibitor interacts with the catalytic triad and oxyanion hole residues); URB524; URB597 (a carbamate inhibitor that displays excellent selectivity for FAAH in the nervous system, although the inhibitor does inactivate additional peripheral hydrolases, enzyme-inhibitor binding structure, overview. The inhibitor interacts with the catalytic triad and oxyanion hole residues)
IC50: 0.0000046 mM for URB597 (pH and temperature not specified in the publication); 0.000063 mM for URB524 (pH and temperature not specified in the publication)
Function: evolution (FAAH is a member of the amidase signature family found in bacteria, archaea and eukaryotes); physiological function (fatty acid amide hydrolase degrades lipid signaling molecules such as the endogenous cannabinoids anandamide, i.e. N-arachidonyl ethanolamine, and the sleep-inducing substance oleamide, i.e. cis-9-octadecenamide)
Localisation: membrane
Variants: L192F/F194Y/A377T/S435N/I491V/V495M (generation of a humanized version of the rat FAAH by replacment of six amino acids in the active site of the rat FAAH protein in order to recreate the binding profile of the human enzyme)
Crystal structure: recombinant fatty acid amide hydrolase mutant L192F/F194Y/A377T/S435N/I491V/V495M bound to carbamate inhibitor URB597 or inhibitor PF-3845, 25-30 mg/ml protein in 10 mM HEPES, pH 7.0, 500 mM NaCl, 2 mM dithiothreitol, and 0.08% n-undecyl-beta-D-maltoside or 0.1% n-decyl-beta-D-maltoside for inhibitor URB597-enzyme or PF-3845-enzyme conjugate, respectively, supplementation of the FAAHURB597 proteinsample with 1.6% benzyldimethyl(2-dodecyloxyethyl)-ammonium chloride and mixed at a 1:1 proportion with a crystallization buffer containing 30% PEG 400, 100 mM TrisHCl pH 7.5, and 100 mM MgCl2, supplementation of the FAAHPF-3845 protein sample with 1.6% benzyl-dimethyl-dodecyl ammonium bromide and mixed at a 1:1 ratio with a crystallization buffer containing 30% PEG 400, 100 mM 2-(N-morpholino)ethanesulfonate/NaOH, pH 5.5, and 400 mM LiCl, sitting drop vapor diffusion at 14°C, X-ray diffraction structure determination and analysis at 2.3 A resolution
Cloning: expression of mutant L192F/F194Y/A377T/S435N/I491V/V495M in Escherichia coli strain BL21
Names used: FAAH